A compound

[Properties]
  Formula: C8H10N4S
  Exact mass: 194.0626
  Mol weight: 194.2568

This compound is 6-(Isopropylthio)purine.
KEGG compound C15347

[Cross-references]
  PubChem: 17396344
  ChEBI: 79849
  NIKKAJI: J2.793.902C
